Hydroxylamine (cpd00165) in ModelSEED biochemistry

formula H3NO, charge 0, mass 33.0; SMILES NO; InChIKey AVXURJPOCDRRFD-UHFFFAOYSA-N

Synonyms: H2NHO; HYDROXYAMINE; Hydroxylamin; NH2OH; [NH2OH]; dihydridohydroxidonitrogen; oxyammonia

KEGG C00192; MetaCyc HYDROXYLAMINE; ChEBI 15429; BiGG ham

Formed in:
- O2 + NH3 + H+ => H2O + Hydroxylamine (rxn00112, EC 1.13.12.-)
- H2O + H+ + Hydrazine => NH3 + Hydroxylamine (rxn04959, EC 1.7.99.8, 3.-.-.-)
- H+ [outside] + Hydroxylamine [outside] <=> H+ [inside] + Hydroxylamine [inside] (rxn05703)
- H2O + 2 ADP + 2 Phosphate + NH3 + A <=> 2 ATP + Hydroxylamine + AH2 (rxn05798, EC 1.3.99.15)
- H2O + NH3 + A <=> Hydroxylamine + AH2 (rxn05799, EC 1.7.99.1)
- O2 + NH3 + QH2 <=> H2O + H+ + Hydroxylamine + Q (rxn14010, EC 1.14.99.39)
- 2 ADP + 2 Phosphate + NH3 + A <=> H2O + 2 ATP + Hydroxylamine + AH2 (rxn14021, EC 1.3.7.8)
- O2 + NH3 + AH2 <=> H2O + Hydroxylamine + A (rxn16361, EC 1.14.99.39)
- O2 + NH3 + Donor-H2 <=> H2O + Hydroxylamine + Acceptor (rxn19165, EC 1.14.99.39)
- H2O + NH3 + Acceptor <=> Hydroxylamine + Donor-H2 (rxn19915, EC 1.7.99.1)
- 3 H+ + Nitrite + Donor-H2 <=> H2O + Hydroxylamine + Acceptor (rxn23852)
- 4 H+ + Nitrite + 4 e- <=> H2O + Hydroxylamine (rxn44664)
- H2O + NH3 + 2 Ferrihemoglobins <=> 3 H+ + Hydroxylamine + 2 Ferrohemoglobins (rxn46611)
- O2 + NH3 + H+ + 2 e- <=> H2O + Hydroxylamine (rxn47404)
- H+ + Nitrite + 2 Donor-H2 <=> H2O + Hydroxylamine + 2 Acceptor (rxn48275)
- O2 + NH3 + Ubiquinol-8 => H2O + H+ + Hydroxylamine + Ubiquinone-8 (rxn48588)
- H2O + NH3 + Sulfur-Acceptors <=> 3 H+ + Hydroxylamine + Donor-H2 (rxn49450)
- O2 + NH3 + H+ + Donor-H2 <=> H2O + Hydroxylamine + Sulfur-Acceptors (rxn49787)
- 2 ADP + 2 Phosphate + NH3 + Sulfur-Acceptors <=> H2O + 2 ATP + H+ + Hydroxylamine + Donor-H2 (rxn49975)
- 5 H+ [inside] + Nitrite [inside] + 4 e- [outside] <=> H2O [inside] + Hydroxylamine [inside] (rxn59179)
- O2 [inside] + NH3 [inside] + 2 H+ [inside] + 2 e- [outside] <=> H2O [inside] + Hydroxylamine [inside] (rxn59187)
- 2 ADP + 2 Phosphate + NH3 + H+ + Acceptor <=> H2O + 2 ATP + Hydroxylamine + Donor-H2 (rxn60150)
- H2O + L-5-N-hydroxyglutamine <=> L-Glutamate + H+ + Hydroxylamine (rxn60321)
Consumed in:
- 2 NAD + 2 Hydroxylamine <=> 2 NADH + 2 H+ + Hyponitrite (rxn00017, EC 1.7.1.5)
- NADH + 2 H+ + Hydroxylamine => H2O + NAD + NH3 (rxn00109, EC 1.7.1.10, 1.7.99.1)
- O2 + Hydroxylamine => H2O + Nitrite (rxn00570, EC 1.7.3.4, 1.7.3.6)
- H+ + L-Asparagine + Hydroxylamine => NH3 + L-Aspartylhydroxamate (rxn01083, EC 2.3.2.7)
- H2O + Hydroxylamine + 2 Q <=> Nitrite + 2 QH2 (rxn14202, EC 1.7.3.4)
- Pyruvate + Hydroxylamine => H2O + pyruvic oxime (rxn23853)
- H2O + 2 Cytochrome c3+ + Hydroxylamine <=> 2 H+ + Nitrite + 2 Cytochrome c2+ (rxn40053, EC 1.7.2.6)
- Cytochrome c3+ + Hydroxylamine <=> 2 H+ + Cytochrome c2+ + NO (rxn40054)
- O2 + H+ + Cytochrome c3+ + Hydroxylamine <=> H2O + Nitrite + Cytochrome c2+ (rxn40089, EC 1.7.3.6)
- 3 H+ + Hydroxylamine + 2 e- <=> H2O + NH3 (rxn40653)
- Hydroxylamine + 3 Cytochromes-C-Oxidized <=> 3 H+ + NO + 3 Cytochromes-C-Reduced (rxn43014, EC 1.7.2.6)
- Hydroxylamine => GSH + GSNHOH (rxn43511)
- Hydroxylamine + 2 Cytochromes-C-Oxidized <=> 2 H+ + 2 Cytochromes-C-Reduced + Nitroxyl (rxn43787)
- Hydroxylamine + 3 Ferrihemoglobins <=> 3 H+ + NO + 3 Ferrohemoglobins (rxn46727)
- H2O [inside] + Hydroxylamine [inside] + 4 Cytochromes-C-Oxidized [outside] <=> 4 H+ [inside] + Nitrite [inside] + 4 Cytochromes-C-Reduced [outside] (rxn47502)
- H2O + Hydroxylamine + Ubiquinone-8 + Cytochrome-aa-ox <=> 2 H+ + Nitrite + Ubiquinol-8 + Cytochrome-aa-red (rxn48589)
- NH3 + Hydroxylamine + 2 Sulfur-Acceptors <=> H2O + 5 H+ + N2 + 2 Donor-H2 (rxn50171)
- H2O + Hydroxylamine + 4 Fe(III)-[cytochrome c] <=> 5 H+ + Nitrite + 4 Fe(II)-[cytochrome c] (rxn52008)
- Hydroxylamine + 3 Fe(III)-[cytochrome c] <=> 3 H+ + NO + 3 Fe(II)-[cytochrome c] (rxn52009)
- Hydroxylamine + 2 Fe(III)-[cytochrome c] <=> 2 H+ + Nitroxyl + 2 Fe(II)-[cytochrome c] (rxn52010)
- ATP + L-Glutamate + Hydroxylamine => ADP + Phosphate + L-5-N-hydroxyglutamine (rxn52157)
- 3 H+ [inside] + Hydroxylamine [inside] + 2 e- [outside] <=> H2O [inside] + NH3 [inside] (rxn59157)